MNXR144620: enterobacterial common antigen polymerase (periplasm)

Reaction: (enterobacterial common antigen)4-undecaprenyl diphosphate + di-trans,octa-cis-undecaprenyl diphosphate + H(+) = (enterobacterial common antigen)3 undecaprenyl-diphosphate + alpha-D-FucNAc4-(1->4)-beta-D-ManNAcA-(1->4)-D-GlcNAc-undecaprenyl diphosphate
Mass and charge balanced.
EC numbers: 2.4.99

The same reaction in each source database:
- MetaCyc RXN-22045: alpha-D-Fuc4NAc-(1->4)-beta-D-ManNAcA-(1->4)-GlcNAc-PP-Und + (enterobacterial common antigen)3 undecaprenyl-diphosphate => (enterobacterial common antigen)4-undecaprenyl diphosphate + di-trans,octa-cis-undecaprenyl diphosphate + H+
- ModelSEED rxn08410 (enterobacterial common antigen polymerase (periplasm); ECAP3pp; enterobacterial common antigen polymerase): (enterobacterial common antigen)x3 undecaprenyl-diphosphate + Undecaprenyl-diphospho N-acetylglucosamine-N-acetylmannosaminuronate-N-acetamido-4,6-dideoxy-D-galactose = Bactoprenyl diphosphate + (enterobacterial common antigen)x4 undecaprenyl-diphosphate
